EC 4.2.1.131, carotenoid 1,2-hydratase (SABIO-RK enzyme)
Class: Lyases > Carbon-oxygen lyases > Hydro-lyases

Reactions measured:
- H2O + Neurosporene <-> 1-Hydroxyneurosporene
- H2O + Lycopene <-> 1-Hydroxylycopene
- H2O + 1-Hydroxyneurosporene <-> 1,1'-Dihydroxylycopene
- H2O + Spheroidene <-> Hydroxyspheroidene